Graphical representation of Ingenuity Pathway Analysis results showing significant predictor genes in ‘InflammatoryResponse, Cell Death, Infection Mechanism’ pathway
Comprehensive molecular oncogenomic profiling and miRNA analysis of prostate cancer. Seema Sethi, et al. Am J Transl Res. 2013;5(2):200-211. PMC3612515, F2

Text mining of the figure suggests these Homo sapiens genes: KLHL7, TGIF1, FBXW7, RBX1, ARL6IP1, CUL9, GAK, BAG6, FKBP3, MAN2A1, ERCC8, TP53AIP1, TRIM24, MED13L, TP53, UNC5B, DCLRE1A, PAK3, SEMA3C, ING5, PHKG1, PYHIN1, PPT1
